Levan (cpd27401) in ModelSEED biochemistry

formula C24H41O21R, charge 0; SMILES *OC[C@H]1O[C@@](CO)(OC[C@H]2O[C@@](CO)(OC[C@H]3O[C@@](CO)(O[C@H]4O[C@H](CO)[C@@H](O)[C@H](O)[C@H]4O)[C@@H](O)[C@@H]3O)[C@@H](O)[C@@H]2O)[C@@H](O)[C@@H]1O

Synonyms: a levan

MetaCyc Levan

Formed in:
- H2O + Levan <=> D-Fructose + Levan (rxn60812)
- Sucrose + Levan <=> D-Glucose + Levan (rxn60830)
Consumed in:
- H2O + Levan <=> Levanbiose (rxn17981, EC 3.2.1.64)
- H2O + Levan <=> Fructooligosaccharides (rxn17982, EC 3.2.1.65)
- H2O + Levan <=> Sucrose + D-Fructose (rxn22629, EC 3.2.1.-)